Compound: Thiaburimamide
KEGG compound C11800

## Properties
* Formula: C8H14N4S2
* Exact mass: 230.0660
* Mol weight: 230.36

## Pathways
* Histamine H2/H3 receptor agonists/antagonists (map07227)

## Cross-references
* CAS: 38603-23-5
* PubChem: 13964
* ChEBI: 9527
* NIKKAJI: J126.249A
